Causal activity model. Organism: Saccharomyces cerevisiae S288C.

1. activity of YGR130C [GO_REF:0000015]
   occurs in: eisosome [PMID 19064668]
   part of: protein localization to eisosome filament (part of cellular response to glucose starvation; input MUP1) [PMID 33443082]
Other statements:
- YAP1801 (located in plasma membrane) [PMID 33443082]
- YAP1802 (located in plasma membrane) [PMID 33443082]

Gene products: MUP1, YAP1801, YAP1802, YGR130C

Model: AP180 and YGR130C Scer